Data on one enzyme class from the literature (BRENDA)
Reaction: 5-Aminopentanamide + H2O = 5-Aminopentanoate + NH3

Natural substrates and products:
- 5-aminopentanamide + H2O -> 5-aminopentanoate + NH3; Pseudomonas putida, Pseudomonas putida ATCC 12633 [Rohles 2016, Shin 2016, Li 2016, Kim 2019]
- 5-aminopentanamide + H2O -> ?; Pseudomonas putida, Pseudomonas putida P2-ATCC *25571 [Reitz 1971]
- 5-aminopentanamide + H2O -> ? (known intermediate in lysine catabolism); Pseudomonas putida [Reitz 1970]
- 5-aminopentanamide + H2O <=> 5-aminopentanoate + NH3; Pseudomonas putida, Pseudomonas putida ATCC 12633 [Park 2013]

Substrates and products:
- 4-aminobutyramide + H2O -> 4-aminobutanoate + NH3; Pseudomonas putida, Pseudomonas putida P2-ATCC *25571 [Reitz 1971]
- 5-aminopentanamide + H2O -> 5-aminopentanoate + NH3; Pseudomonas putida, Pseudomonas putida P2-ATCC *25571 [Reitz 1971, Reitz 1970]
- 6-aminohexanamide + H2O -> 6-aminohexanoate + NH3; Pseudomonas putida, Pseudomonas putida P2-ATCC *25571 [Reitz 1971, Reitz 1970]
- methyl-delta-aminovalerate + H2O -> 5-aminopentanoate + methanol; Pseudomonas putida, Pseudomonas putida P2-ATCC *25571 [Reitz 1971]

Metals and ions:
- Al3+ (0.125 mM stimulates activity 37%); Pseudomonas putida [Reitz 1970]
- Fe3+ (0.125 mM stimulates activity 25%); Pseudomonas putida [Reitz 1970]

Activators (+):
- dithioerythritol (effectively reverses heavy metal inactivation); Pseudomonas putida [Reitz 1970]
- L-lysine (induces enzyme); Pseudomonas putida [Reitz 1971]

Inhibitors (-):
- AgNO3 (0.00125 mM, 100% inhibition); Pseudomonas putida [Reitz 1970]
- arsenite; Pseudomonas putida [Reitz 1971]
- arsenite (characteristic of enzymes with essential vicinal sulfhydryl groups); Pseudomonas putida [Reitz 1970]
- Ba2+ (5 mM, inhibition from 10-40%); Pseudomonas putida [Reitz 1970]
- Ca2+ (5 mM, inhibition from 10-40%); Pseudomonas putida [Reitz 1970]
- Cd(acetate)2 (0.00125 mM, 94% inhibition); Pseudomonas putida [Reitz 1970]
- Cd2+ (0.5 mM, complete inhibition , characteristic of enzymes with essential vicinal sulfhydryl groups); Pseudomonas putida [Reitz 1970]
- Co2+ (5.0 mM,75% inhibition); Pseudomonas putida [Reitz 1970]
- Cu2+ (5.0 mM, complete inhibition); Pseudomonas putida [Reitz 1970]
- Fe2+ (5 mM, inhibition from 10-40%); Pseudomonas putida [Reitz 1970]
- Hg(NO3)2 (0.187 mM, 100% inhibition); Pseudomonas putida [Reitz 1970]
- Hg2+ (0.5 mM, complete inhibition); Pseudomonas putida [Reitz 1970]
- HgCl2; Pseudomonas putida [Reitz 1971]
- HgCl2 (0.00125 mM, 100% inhibition); Pseudomonas putida [Reitz 1970]
- Mg2+ (5 mM, inhibition from 10-40%); Pseudomonas putida [Reitz 1970]
- NaAsO2 (0.0125 mM, 47% inhibition); Pseudomonas putida [Reitz 1970]
- p-hydroxymercuribenzoate; Pseudomonas putida [Reitz 1971]
- p-hydroxymercuribenzoate (0.00025 mM, 44% inhibition, inhibition partially reversed by dithioerythritol); Pseudomonas putida [Reitz 1970]
- Pb2+ (5.0 mM, complete inhibition); Pseudomonas putida [Reitz 1970]
- Sn2+ (5.0 mM, complete inhibition); Pseudomonas putida [Reitz 1970]
- Zn2+ (0.5 mM, complete inhibition); Pseudomonas putida [Reitz 1970]

KM:
- 12 mM for 6-Aminohexanamide; Pseudomonas putida [Reitz 1970]
- 2 mM for 5-Aminopentanamide; Pseudomonas putida [Reitz 1971]
- 4.1 mM for gamma-aminobutyramide; Pseudomonas putida [Reitz 1971]
- 6 mM for methyl-delta-aminovalerate; Pseudomonas putida [Reitz 1971]

Specific activity:
- 130 µmol/min/mg; Pseudomonas putida [Reitz 1971, Reitz 1970]

Function:
- metabolism (5-aminovalerate, produced by the enzyme DavA, is an intermediate of L-lysine catabolism that is called aminovalerate pathway in Pseudomonas putida); Pseudomonas putida [Li 2016]
- metabolism (metabolic pathway design for the recombinant production of 5-aminovalerate and glutarate in Corynebacterium glutamicum starting from the pathway precursor L-lysine and involving 5-aminovaleramide amidase, overview); Pseudomonas putida [Rohles 2016]

Localisation:
- cytoplasm; Pseudomonas putida [Reitz 1971, Reitz 1970]

Variants:
- Corynebacterium glutamicum KCTC 1857, which naturally producs high amounts of L-lysine, a direct precursor for the production of cadaverine, 5-AVA, and glutaric acid, is metabolically engineered for the production of glutaric acid, a C5 dicarboxylic acid that can be used as platform building block chemical for nylons and plasticizers. Corynebacterium glutamicum gabT and gabD genes and Pseudomonas putida davT and davD genes encoding 5-aminovalerate transaminase and glutarate semialdehyde dehydrogenase, respectively, are examined in Corynebacterium glutamicum for the construction of a glutaric acid biosynthesis pathway along with Pseudomonas putida davB and davA genes encoding lysine 2-monooxygenase and delta-aminovaleramidase, respectively. Evaluation of strong synthetic promoters PH30 and PH36, usage of Corynebacterium glutamicum codon-optimized davTDBA genes, and modification of davB gene with an N-terminal His6-tag are established to improve the production of glutaric acid. N-terminal His6-tagged DavB is most suitable for the production of glutaric acid from glucose. Fed-batch fermentation using the final engineered Corynebacterium glutamicum H30_GAHis strain, expressing davTDA genes along with N-terminally His6-tagged davB produce 24.5 g/l of glutaric acid with low accumulation of L-lysine (1.7 g/l), wherein 5-AVA accumulation is not observed during fermentation; Pseudomonas putida [Kim 2019]
- combined expression of Pseudomonas putida davB and davA genes encoding lysine 2-monooxygenase and delta-aminovaleramidase, respectively, in engineered Corynebacterium glutamicum strain BE (KCTC 12390BP) for large scale production of 5-aminovalerate (5AVA) under the control of constitutive promoters. Expression of codon-optimized N-terminally His6-tagged davA gene fused the davB gene as an operon under a strong synthetic H36 promoter from plasmid p36davAB3 in Corynebacterium glutamicum in fed-batch culture enables the most efficient production of 5AVA. In addition, production of glutaric acid, a major byproduct, is significantly reduced by employing Corynebacterium glutamicum gabT mutant as a host. Method development and optimization, overview; Pseudomonas putida [Shin 2016]
- lysine 2-monooxygenase (DavB) and delta-aminovaleramidase (DavA) are co-expressed in Escherichia coli BL21(DE3) to produce nylon-5 monomer 5-aminovalerate from L-lysine. Then, PP2911 (4-aminobutyrate transporter in Pseudomonas putida) and LysP (the lysine specific permease in Escherichia coli) are overexpressed to promote 5-aminovalerate production using whole cells of recombinant Escherichia coli, strain optimization for large scale production, overview. Overexpression of transport proteins improves the production of 5-aminovalerate from L-lysine in Escherichia coli. The optimum catalytic conditions are determined to be reaction temperature 30°C, substrate concentration 40 g/l, and biocatalyst concentration 60 OD600nm; Pseudomonas putida [Li 2016]
- systems metabolic engineering of Corynebacterium glutamicum for construction of a recombinant microbial cell factory for the production of the carbon-5 platform chemicals 5-aminovalerate and glutarate, method development on basis of the lysine-hyperproducing strain Corynebacterium glutamicum LYS-12 and optimization, detailed overview. Related to the presence of endogenous genes coding for 5-aminovalerate transaminase (gabT) and glutarate semialdehyde dehydrogenase, 5-aminovalerate is partially converted to glutarate. Moreover, residual l-lysine is secreted as by-product. The issue of by-product formation is then addressed by deletion of the lysE gene, encoding the l-lysine exporter. Additionally, a putative gabT gene is deleted to enhance 5-aminovalerate production. Fed-batch fermentation. Method optimization, overview. Production of 28 g/l of 5-aminovalerate with a maximal space to time yield of 0.9 g/l per h from engineered AVA-3 strain; Pseudomonas putida [Rohles 2016]

Molecular weight:
- 67000 Da (gel filtration); Pseudomonas putida [Reitz 1970]

pH optimum:
- 7.4 (assay at); Pseudomonas putida [Kim 2019]
- 7.5-8.5; Pseudomonas putida [Reitz 1971, Reitz 1970]

pH range:
- 7-9 (stable below pH 6.5, irreversibly inactivated above pH 9); Pseudomonas putida [Reitz 1970]

Temperature optimum:
- 30 °C (assay at); Pseudomonas putida [Kim 2019]
- 30 °C (in vivo activity); Pseudomonas putida [Li 2016]

Storage:
- EDTA and dithioerythritol required for optimum stability, enzyme stored in their absence rapidly deteriorates; Pseudomonas putida [Reitz 1971]

Cloning:
- 2-monooxygenase (DavB) and delta-aminovaleramidase (DavA) are coexpressed in Escherichia coli BL21(DE3) to produce nylon-5 monomer 5-aminovalerate from L-lysine; Pseudomonas putida [Li 2016]
- gene davA, coexpression with gene davB from construct pETDuet-DavAB in Escherichia coli strain BL21(DE3); Pseudomonas putida [Li 2016]
- gene davA, coexpression with Pseudomonas putida genes davB, davT, and davD in Corynebacterium glutamicum engineered strain H30_GAHis under control of strong synthetic promoters PH30 and PH36, fed-batch fermentation; Pseudomonas putida [Kim 2019]
- gene davA, functional recombinant expression in Escherichia coli strains WL3110 and XQ56 from vector pKE112-MCS, co-expression with gene davB from Pseudomnas putida, encoding lysine 2-monooxygenase, as well as with gabTD genes encoding 5AVA aminotransferase and glutarate semialdehyde dehydrogenase, addition of L-lysine and 2-oxoglutarate results in synthesis of 5-aminovalerate and glutrate, overview; Pseudomonas putida [Park 2013]
- gene davA, recombinant expression in Corynebacterium glutamicum, coexpression with gene davB from Pseudomonas putida encoding lysine 2-monooxygenase (EC 1.13.12.2); Pseudomonas putida [Rohles 2016, Shin 2016]

Purification:
- purified 400fold from the soluble fraction of cell-free extract; Pseudomonas putida [Reitz 1970]

Application:
- synthesis (2-monooxygenase (DavB) and delta-aminovaleramidase (DavA) are coexpressed in Escherichia coli BL21(DE3) to produce nylon-5 monomer 5-aminovalerate from L-lysine. PP2911 (4-aminobutyrate transporter in Pseudomonas putida) and LysP (the lysine specific permease in Escherichia coli) are overexpressed to promote 5-aminovalerate production using whole cells of recombinant Escherichia coli. The constructed Escherichia coli strain overexpressing transport proteins exhibits good 5-aminovalerate production performance and might serve as a promising biocatalyst for 5-aminovalerate production from L-lysine. This strategy not only shows an efficient process for the production of nylon monomers but also might be used in production of other chemicals); Pseudomonas putida [Li 2016]
- synthesis (the enzyme is useful to produce the nylon-5 monomer 5-aminovalerate from L-lysine in large scale); Pseudomonas putida [Li 2016]

Enzyme: EC 3.5.1.30: 5-aminopentanamidase.
Class: Hydrolases > Acting on carbon-nitrogen bonds, other than peptide bonds > In linear amides
Synonyms: 5-aminovaleramidase, 5-aminonorvaleramidase, delta-aminovaleramide amidohydrolase, delta-aminovaleramidase, DavA, 5-aminovaleramide amidase
BRENDA pathways: lysine metabolism
KEGG pathways: Lysine degradation; Microbial metabolism in diverse environments
MetaCyc pathways: L-lysine degradation IV
Protein:
- Pseudomonas putida [Reitz 1970]
- P2-ATCC*25571; Pseudomonas putida, Pseudomonas putida P2-ATCC *25571 [Reitz 1971]
- B3IVI7; Pseudomonas putida, Pseudomonas putida ATCC 12633 [Park 2013, Rohles 2016, Shin 2016, Kim 2019]
- davA (Q88QV2); Pseudomonas putida [Li 2016]
Names used:
- 5-aminovaleramidase; Pseudomonas putida [Rohles 2016, Shin 2016]
- 5-aminovaleramide amidase; Pseudomonas putida [Rohles 2016]
- DavA; Pseudomonas putida [Rohles 2016, Shin 2016, Li 2016]
- delta-aminovaleramidase; Pseudomonas putida [Reitz 1971, Reitz 1970, Park 2013, Shin 2016, Li 2016]
- delta-aminovaleramide amidohydrolase; Pseudomonas putida [Reitz 1970]

References:
[Reitz 1971] Reitz, M.S.; Rodwell, V.W. delta-Aminovaleramidase (Pseudomonas putida) (1971), Methods Enzymol., 17, 158-165.
[Reitz 1970] Reitz, M.S.; Rodwell, V.W. delta-Aminovaleramidase of Pseudomonas putida (1970), J. Biol. Chem., 245, 3091-3096.
[Park 2013] Park, S.J.; Kim, E.Y.; Noh, W.; Park, H.M.; Oh, Y.H.; Lee, S.H.; Song, B.K.; Jegal, J.; Lee, S.Y. Metabolic engineering of Escherichia coli for the production of 5-aminovalerate and glutarate as C5 platform chemicals (2013), Metab. Eng., 16, 42-47.
[Rohles 2016] Rohles, C.; Giesselmann, G.; Kohlstedt, M.; Wittmann, C.; Becker, J. Systems metabolic engineering of Corynebacterium glutamicum for the production of the carbon-5 platform chemicals 5-aminovalerate and glutarate (2016), Microb. Cell Fact., 15, 154 .
[Shin 2016] Shin, J.H.; Park, S.H.; Oh, Y.H.; Choi, J.W.; Lee, M.H.; Cho, J.S.; Jeong, K.J.; Joo, J.C.; Yu, J.; Park, S.J.; Lee, S.Y. Metabolic engineering of Corynebacterium glutamicum for enhanced production of 5-aminovaleric acid (2016), Microb. Cell Fact., 15, 174 .
[Li 2016] Li, Z.; Xu, J.; Jiang, T.; Ge, Y.; Liu, P.; Zhang, M.; Su, Z.; Gao, C.; Ma, C.; Xu, P. Overexpression of transport proteins improves the production of 5-aminovalerate from L-lysine in Escherichia coli (2016), Sci. Rep., 6, 30884 .
[Kim 2019] Kim, H.T.; Khang, T.U.; Baritugo, K.A.; Hyun, S.M.; Kang, K.H.; Jung, S.H.; Song, B.K.; Park, K.; Oh, M.K.; Kim, G.B.; Kim, H.U.; Lee, S.Y.; Park, S.J.; Joo, J.C. Metabolic engineering of Corynebacterium glutamicum for the production of glutaric acid, a C5 dicarboxylic acid platform chemical (2019), Metab. Eng., 51, 99-109 .